KCNK2 (Homo sapiens): relations recorded in HumanCyc
These relations were computed from reaction records, so a cited paper may support only one of the underlying steps.

KCNK2 catalyses a step that follows the step catalysed by ATP1A1 [PMID 2430951, 2477373, 2559024, 2838329, 8798450, 8918259 and 64 more]; ATP1A2 [PMID 2430951, 2477373, 2559024, 2838329, 8798450, 8918259 and 64 more]; ATP1A3 [PMID 2430951, 2477373, 2559024, 2838329, 8798450, 8918259 and 64 more]; ATP1A4 [PMID 2430951, 2477373, 2559024, 2838329, 8798450, 8918259 and 64 more]; ATP1B1 [PMID 2430951, 2477373, 2559024, 2838329, 8798450, 8918259 and 64 more]; ATP1B2 [PMID 2430951, 2477373, 2559024, 2838329, 8798450, 8918259 and 64 more]; ATP1B3 [PMID 2430951, 2477373, 2559024, 2838329, 8798450, 8918259 and 64 more]; FXYD2 [PMID 2430951, 2477373, 2559024, 2838329, 8798450, 8918259 and 64 more]; NKAIN1; NKAIN2; NKAIN3; NKAIN4.
KCNK2 catalyses a step that precedes the step catalysed by ATP1A1 [PMID 2430951, 2477373, 2559024, 2838329, 8798450, 8918259 and 64 more]; ATP1A2 [PMID 2430951, 2477373, 2559024, 2838329, 8798450, 8918259 and 64 more]; ATP1A3 [PMID 2430951, 2477373, 2559024, 2838329, 8798450, 8918259 and 64 more]; ATP1A4 [PMID 2430951, 2477373, 2559024, 2838329, 8798450, 8918259 and 64 more]; ATP1B1 [PMID 2430951, 2477373, 2559024, 2838329, 8798450, 8918259 and 64 more]; ATP1B2 [PMID 2430951, 2477373, 2559024, 2838329, 8798450, 8918259 and 64 more]; ATP1B3 [PMID 2430951, 2477373, 2559024, 2838329, 8798450, 8918259 and 64 more]; FXYD2 [PMID 2430951, 2477373, 2559024, 2838329, 8798450, 8918259 and 64 more]; NKAIN1; NKAIN2; NKAIN3; NKAIN4.
KCNK2 controls transport of the chemical potassium(1+) [PMID 9023774, 9230439, 9452476, 9831708, 10025409, 10219239 and 51 more].